# POLK
Organism: Homo sapiens

Complexes listed under this subunit:
- POLK x2 [PDB; PDB:4u7c, PDB:5w2c, PDB:3in5, PDB:4u6p, PDB:6brx, PDB:2oh2, PDB:2w7p, PDB:1t94]